Organism: Homo sapiens

Regulation collected from pathway and interaction resources:
1. PRKACA (cAMP-dependent protein kinase catalytic subunit alpha) activates [this gene product] [HPRD, PhosphoPoint, PhosphoSite, SIGNOR, iPTMnet, phosphoELM; PMID 11336675]
2. Signalling regulators without a cited paper, each acts on [this gene product]: PRKX, PRKY [HPRD, PhosphoSite, phosphoELM]
3. CREB1 (Cyclic AMP-responsive element-binding protein 1) induces transcription of [this gene product] [ExTRI, NTNU.Curated, TFactS; PMID 10949537, 16399907]
4. hsa-miR-183 targets the mRNA of [this gene product] [miRTarBase; PMID 24423866]
5. hsa-miR-483-3p targets the mRNA of [this gene product] [miRTarBase; PMID 22908386]
6. Phosphorylation at Thr31 by PRKACA [HPRD, KEA, SIGNOR; PMID 11336675]
7. Phosphorylation at Thr76 by PRKACA [HPRD, phosphoELM]; PRKX [HPRD, phosphoELM]; PRKY [HPRD, phosphoELM]
8. Phosphorylation at Ser205 by PRKACA [HPRD, KEA, SIGNOR; PMID 11336675]
9. Phosphorylation at Ser250 by PRKACA [HPRD, PhosphoSite, phosphoELM]; PRKX [HPRD, PhosphoSite, phosphoELM]; PRKY [HPRD, PhosphoSite, phosphoELM]
10. Binding partners, no direction known: BHLHE40 [HINT, InnateDB, IntAct; PMID 25910212, 25416956]; MDFI [HINT, InnateDB, IntAct; PMID 25910212, 25416956]; YWHAZ [HINT, HPRD, Lit-BM-17; PMID 11336675, 11427721, 8024705, 15644438]

Intercellular roles and location: extracellular, intracellular, secreted

Target: AANAT
Identifier: Q16613
Protein name: Serotonin N-acetyltransferase